L-homocysteine biosynthesis in Thermococcus kodakarensis (strain ATCC BAA-918 / JCM 12380 / KOD1) (Pyrococcus kodakaraensis (strain KOD1))

Class: Amino-acid biosynthesis

Sub-pathway: L-homocysteine from S-adenosyl-L-homocysteine
Step 1 of 1: Adenosylhomocysteinase, gene ahcY (TK0028), UniProt Q5JED2, EC 3.13.2.1
  S-adenosyl-L-homocysteine + H2O = L-homocysteine + adenosine [RHEA:21708]
  Cofactors: NAD(+)
  Location: Cytoplasm
  Function: May play a key role in the regulation of the intracellular concentration of adenosylhomocysteine.
  Evidence for the pathway: by sequence model
